Participants:
- N-(9Z-octadecenoyl)-(4R)-hydroxysphinganine [N-oleoylphytosphingosine]: CHEBI:85204; formula C36H71NO4, charge 0; SMILES CCCCCCCC/C=C\CCCCCCCC(=O)N[C@@H](CO)[C@H](O)[C@H](O)CCCCCCCCCCCCCC
- H2O [water]: CHEBI:15377; formula H2O, charge 0; SMILES O
- (4R)-hydroxysphinganine [phytosphingosine(1+)]: CHEBI:64124; formula C18H40NO3, charge 1; SMILES CCCCCCCCCCCCCC[C@@H](O)[C@@H](O)[C@@H]([NH3+])CO
- (9Z)-octadecenoate [oleate]: CHEBI:30823; formula C18H33O2, charge -1; SMILES CCCCCCCC/C=C\CCCCCCCC(=O)[O-]
Reaction SMILES (left to right): CCCCCCCC/C=C\CCCCCCCC(=O)N[C@@H](CO)[C@H](O)[C@H](O)CCCCCCCCCCCCCC.[H]O[H]>>CCCCCCCCCCCCCC[C@@H](O)[C@@H](O)[C@@H]([NH3+])CO.CCCCCCCC/C=C\CCCCCCCC(=O)[O-]
Status: approved, chemically balanced.

Enzymes curated in Swiss-Prot (2 proteins, 2 organisms):
- Homo sapiens (Human): ACER3, Alkaline ceramidase 3 (Q9NUN7; physiological direction left-to-right; experimental; PMID:20068046)
- Mus musculus (Mouse): Acer3, Alkaline ceramidase 3 (Q9D099; physiological direction left-to-right; by similarity)

Literature: PMID:20068046

These participants make up RHEA:45368: N-(9Z-octadecenoyl)-(4R)-hydroxysphinganine + H2O = (4R)-hydroxysphinganine + (9Z)-octadecenoate
Specific form of: an N-acyl-(4R)-4-hydroxysphinganine + H2O = (4R)-hydroxysphinganine + a fatty acid (RHEA:33555)
